EC 4.1.99.28: 3'-dehydrocarminate deglycosidase

Reaction catalysed:
- 3'-dehydrocarminate + H(+) = kermesate + 1,5-anhydro-D-erythro-hex-1-en-3-ulose
Comments:
- Requires Mg(2+).
- This enzyme, isolated from the bacterium Microbacterium 5-2b, participates in a carminate degradation pathway.
- Following the activity of EC 1.1.3.50 it cleaves the C--C bond in 3'-dehydrocarminate.
- The sugar moiety is released lacking a hydroxyl at position 1, and containing a double bond at positions C-1 and C-2.
- The enzyme shows weak activity with other 3'-dehydro-C-glucosides.
Class: Lyases (EC 4.-.-.-) > Carbon-carbon lyases (EC 4.1.-.-) > Other carbon-carbon lyases (EC 4.1.99.-)
Rhea reactions: 3'-dehydrocarminate + H(+) = kermesate + 1,5-anhydro-D-erythro-hex-1-en-3-ulose (RHEA:76567)
Cofactors recorded on its proteins: Mg(2+) (2)

Swiss-Prot proteins (2 in 1 organisms):
- Microbacterium sp: carB (P0DXE5), carC (P0DXE6)
